Organism: Mus musculus
Source: TRRUST v2
Content: regulatory links found by sentence-based text mining and checked by hand

Activated targets (1):
- Col1a1 (collagen, type I, alpha 1): PMID 22589746

Transcription factor: Prdm5 (PR domain containing 5)
